Organism: Pyrobaculum calidifontis (strain DSM 21063 / JCM 11548 / VA1)

Member: GTP-dependent dephospho-CoA kinase, gene Pcal_1764, UniProt A3MX14, EC 2.7.1.237
  3'-dephospho-CoA + GTP = GDP + CoA + H(+) [RHEA:61156]
  Evidence for the pathway: by sequence model
Member: 3-methyl-2-oxobutanoate hydroxymethyltransferase, gene panB (Pcal_1504), UniProt A3MWA6, EC 2.1.2.11
  (6R)-5,10-methylene-5,6,7,8-tetrahydrofolate + 3-methyl-2-oxobutanoate + H2O = 2-dehydropantoate + (6S)-5,6,7,8-tetrahydrofolate [RHEA:11824]
  Cofactors: Mg(2+)
  Location: Cytoplasm
  Function: Catalyzes the reversible reaction in which hydroxymethyl group from 5,10-methylenetetrahydrofolate is transferred onto alpha-ketoisovalerate to form ketopantoate.
  Evidence for the pathway: by sequence model

Pathway: coenzyme A biosynthesis (cofactor biosynthesis) in Pyrobaculum calidifontis (strain DSM 21063 / JCM 11548 / VA1).
